WFDC21P (Homo sapiens): relations recorded in Comparative Toxicogenomics Database
Pathway Commons computed the links between genes from records about chemicals. Many just mean that two genes share a chemical or a treatment in the cited papers.

WFDC21P changes the state of STAT3 [PMID 34953898].
WFDC21P controls expression of CD274 [PMID 34953898].
WFDC21P has its expression controlled by INS [PMID 28628672]; NOG [PMID 27188386].
WFDC21P is affected by 3-isobutyl-1-methyl-7H-xanthine [PMID 28628672]; 4,4'-sulfonyldiphenol [PMID 28628672]; Arsenic [PMID 32525701]; BKM120 [PMID 36139627]; Lactic Acid [PMID 30851411]; N-Nitrosopyrrolidine [PMID 32234424]; S-(1,2-dichlorovinyl)-L-cysteine [PMID 35811015]; avobenzone [PMID 31016361]; benzo[a]pyrene [PMID 32234424]; bis(2-chloroethyl) sulfide [PMID 25102026]; bisphenol F [PMID 31601247]; chloropicrin [PMID 26352163, 28476498]; dexamethasone [PMID 28628672]; dorsomorphin [PMID 27188386]; entinostat [PMID 27188386]; fulvestrant [PMID 31601247]; indometacin [PMID 28628672]; lipopolysaccharide [PMID 35811015]; mercury dibromide [PMID 27188386]; phenylmercury acetate [PMID 26272509, 27188386]; sodium arsenite [PMID 34953898]; sotorasib [PMID 36139627]; temozolomide [PMID 31758290]; trametinib [PMID 36139627]; valproic acid [PMID 26272509, 27188386, 28001369].
WFDC21P is affected by zoledronic acid [PMID 24714768].
WFDC21P is in a complex with STAT3.